Organism: Scheffersomyces stipitis (strain ATCC 58785 / CBS 6054 / NBRC 10063 / NRRL Y-11545) (Yeast) (Pichia stipitis)

Sub-pathway: L-kynurenine from L-tryptophan
Step 2 of 2: Kynurenine formamidase, gene BNA7, UniProt A3GGU3, EC 3.5.1.9
  N-formyl-L-kynurenine + H2O = L-kynurenine + formate + H(+) [RHEA:13009]
  Evidence for the pathway: by sequence model

Pathway: L-tryptophan degradation via kynurenine pathway (amino-acid degradation) in Scheffersomyces stipitis (strain ATCC 58785 / CBS 6054 / NBRC 10063 / NRRL Y-11545) (Yeast) (Pichia stipitis).
